# DnaJ homolog subfamily A member 1 (gene DNAJA1, UniProt Q5E954, BMDBP02399)

Organism: Bos taurus
Type: enzyme
General function: Posttranslational modification, protein turnover, chaperones
Specific function: Co-chaperone for HSPA8/Hsc70. Plays a role in protein transport into mitochondria via its role as co-chaperone. Functions as co-chaperone for HSPA1B and negatively regulates the translocation of BAX from the cytosol to mitochondria in response to cellular stress, thereby protecting cells against apoptosis. Stimulates ATP hydrolysis, but not the folding of unfolded proteins mediated by HSPA1A (in vitro). Promotes apoptosis in response to cellular stress mediated by exposure to anisomycin or UV (By similarity).

## Associated metabolites
Zinc